Lipopolysaccharides (part 8 of 46)
Homo sapiens, Comparative Toxicogenomics Database, MeSH D008070

- [S-(1,2-dichlorovinyl)cysteine co-treated with Lipopolysaccharides] results in decreased expression of CHSY3 mRNA (PMID 35811015)
- 2-(4-morpholinyl)-8-phenyl-4H-1-benzopyran-4-one inhibits the reaction [Lipopolysaccharides results in increased phosphorylation of CHUK protein] (PMID 18789402)
- 3-(4-methylphenylsulfonyl)-2-propenenitrile inhibits the reaction [Lipopolysaccharides results in increased phosphorylation of and results in increased activity of CHUK protein] (PMID 21135123)
- gingerenone A inhibits the reaction [Lipopolysaccharides results in increased phosphorylation of CHUK protein] (PMID 28513976)
- glucosamine 6-O-sulfate inhibits the reaction [Lipopolysaccharides results in increased expression of CHUK protein] (PMID 21877189)
- HNRNPD protein promotes the reaction [Lipopolysaccharides results in increased phosphorylation of and results in increased activity of CHUK protein] (PMID 21135123)
- Lipopolysaccharides results in increased phosphorylation of and results in increased activity of CHUK protein (PMID 21135123)
- Melitten inhibits the reaction [Lipopolysaccharides results in increased phosphorylation of and results in increased activity of CHUK protein] (PMID 17067557)
- NOX1 protein affects the reaction [Lipopolysaccharides results in increased phosphorylation of CHUK protein] (PMID 20715105)
- pyrrolidine dithiocarbamic acid inhibits the reaction [Lipopolysaccharides results in increased activity of CHUK protein] (PMID 11739238)
- [S-(1,2-dichlorovinyl)cysteine co-treated with Lipopolysaccharides] results in increased expression of CHURC1-FNTB mRNA (PMID 35811015)
- [S-(1,2-dichlorovinyl)cysteine affects the susceptibility to Lipopolysaccharides] which results in increased expression of CIBAR1-DT mRNA (PMID 35811015)
- [S-(1,2-dichlorovinyl)cysteine co-treated with Lipopolysaccharides] results in increased expression of CIBAR1-DT mRNA (PMID 35811015)
- [S-(1,2-dichlorovinyl)cysteine co-treated with Lipopolysaccharides] results in decreased expression of CIDEB mRNA (PMID 35811015)
- S-(1,2-dichlorovinyl)cysteine inhibits the reaction [Lipopolysaccharides results in increased expression of CIITA mRNA] (PMID 35811015)
- [S-(1,2-dichlorovinyl)cysteine affects the susceptibility to Lipopolysaccharides] which results in increased expression of CILP mRNA (PMID 35811015)
- [S-(1,2-dichlorovinyl)cysteine co-treated with Lipopolysaccharides] results in increased expression of CILP2 mRNA (PMID 35811015)
- [S-(1,2-dichlorovinyl)cysteine affects the susceptibility to Lipopolysaccharides] which results in increased expression of CIMAP1C mRNA (PMID 35811015)
- [S-(1,2-dichlorovinyl)cysteine affects the susceptibility to Lipopolysaccharides] which results in increased expression of CIROZ mRNA (PMID 35811015)
- [NAT10 protein affects the susceptibility to Lipopolysaccharides] which affects the expression of CITED4 mRNA (PMID 35877022)
- [NAT10 protein affects the susceptibility to Lipopolysaccharides] which affects the expression of CKB mRNA (PMID 35877022)
- S-(1,2-dichlorovinyl)cysteine inhibits the reaction [Lipopolysaccharides results in increased expression of CKB mRNA] (PMID 35811015)
- [S-(1,2-dichlorovinyl)cysteine affects the susceptibility to Lipopolysaccharides] which results in increased expression of CKLF-CMTM1 mRNA (PMID 35811015)
- [S-(1,2-dichlorovinyl)cysteine co-treated with Lipopolysaccharides] results in decreased expression of CKLF-CMTM1 mRNA (PMID 35811015)
- [NAT10 protein affects the susceptibility to Lipopolysaccharides] which affects the expression of CKS1B mRNA (PMID 35877022)
- [S-(1,2-dichlorovinyl)cysteine affects the susceptibility to Lipopolysaccharides] which results in increased expression of CKS1BP1 mRNA (PMID 35811015)
- [NAT10 protein affects the susceptibility to Lipopolysaccharides] which affects the expression of CKS2 mRNA (PMID 35877022)
- [S-(1,2-dichlorovinyl)cysteine affects the susceptibility to Lipopolysaccharides] which results in increased expression of CLCA2 mRNA (PMID 35811015)
- [S-(1,2-dichlorovinyl)cysteine co-treated with Lipopolysaccharides] results in increased expression of CLCA2 mRNA (PMID 35811015)
- S-(1,2-dichlorovinyl)cysteine inhibits the reaction [Lipopolysaccharides results in increased expression of CLCF1 mRNA] (PMID 35811015)
- [S-(1,2-dichlorovinyl)cysteine affects the susceptibility to Lipopolysaccharides] which results in increased expression of CLCN4 mRNA (PMID 35811015)
- [bisphenol F co-treated with Lipopolysaccharides] results in decreased expression of CLDN1 mRNA (PMID 34774955)
- [bisphenol F co-treated with Lipopolysaccharides] results in decreased expression of CLDN1 protein (PMID 34774955)
- [NAT10 protein affects the susceptibility to Lipopolysaccharides] which affects the expression of CLDN1 mRNA (PMID 35877022)
- [S-(1,2-dichlorovinyl)cysteine affects the susceptibility to Lipopolysaccharides] which results in increased expression of CLDN1 mRNA (PMID 35811015)
- [S-(1,2-dichlorovinyl)cysteine co-treated with Lipopolysaccharides] results in increased expression of CLDN1 mRNA (PMID 35811015)
- [S-(1,2-dichlorovinyl)cysteine affects the susceptibility to Lipopolysaccharides] which results in increased expression of CLDN10 mRNA (PMID 35811015)
- [S-(1,2-dichlorovinyl)cysteine co-treated with Lipopolysaccharides] results in decreased expression of CLDN10 mRNA (PMID 35811015)
- [S-(1,2-dichlorovinyl)cysteine affects the susceptibility to Lipopolysaccharides] which results in increased expression of CLDN16 mRNA (PMID 35811015)
- [S-(1,2-dichlorovinyl)cysteine co-treated with Lipopolysaccharides] results in increased expression of CLDN16 mRNA (PMID 35811015)
- [NAT10 protein affects the susceptibility to Lipopolysaccharides] which affects the expression of CLDN2 mRNA (PMID 35877022)
- [S-(1,2-dichlorovinyl)cysteine affects the susceptibility to Lipopolysaccharides] which results in increased expression of CLDN3 mRNA (PMID 35811015)
- [S-(1,2-dichlorovinyl)cysteine co-treated with Lipopolysaccharides] results in decreased expression of CLDN5 mRNA (PMID 35811015)
- [S-(1,2-dichlorovinyl)cysteine co-treated with Lipopolysaccharides] results in increased expression of CLDN6 mRNA (PMID 35811015)
- bardoxolone methyl inhibits the reaction [Lipopolysaccharides results in increased expression of CLEC10A mRNA] (PMID 26918785)
- [S-(1,2-dichlorovinyl)cysteine co-treated with Lipopolysaccharides] results in decreased expression of CLEC10A mRNA (PMID 35811015)
- [S-(1,2-dichlorovinyl)cysteine co-treated with Lipopolysaccharides] results in decreased expression of CLEC12A mRNA (PMID 35811015)
- [S-(1,2-dichlorovinyl)cysteine affects the susceptibility to Lipopolysaccharides] which results in increased expression of CLEC18B mRNA (PMID 35811015)
- [S-(1,2-dichlorovinyl)cysteine co-treated with Lipopolysaccharides] results in increased expression of CLEC19A mRNA (PMID 35811015)
- [S-(1,2-dichlorovinyl)cysteine co-treated with Lipopolysaccharides] results in decreased expression of CLEC2B mRNA (PMID 35811015)
- [S-(1,2-dichlorovinyl)cysteine affects the susceptibility to Lipopolysaccharides] which results in increased expression of CLEC2D mRNA (PMID 35811015)
- [S-(1,2-dichlorovinyl)cysteine co-treated with Lipopolysaccharides] results in increased expression of CLEC2D mRNA (PMID 35811015)
- CLEC4E protein affects the susceptibility to Lipopolysaccharides (PMID 26296894)
- CLEC4E protein promotes the reaction [[Cholesterol co-treated with Lipopolysaccharides] results in increased expression of IL1B protein] (PMID 26296894)
- [Lipopolysaccharides co-treated with CLEC4E protein] results in increased expression of TNF protein (PMID 26296894)
- [S-(1,2-dichlorovinyl)cysteine affects the susceptibility to Lipopolysaccharides] which results in increased expression of CLEC4E mRNA (PMID 35811015)
- Chitosan inhibits the reaction [Lipopolysaccharides results in decreased expression of CLEC7A mRNA] (PMID 21329777)
- curdlan inhibits the reaction [Lipopolysaccharides results in decreased expression of CLEC7A mRNA] (PMID 21329777)
- Zymosan inhibits the reaction [Lipopolysaccharides results in decreased expression of CLEC7A mRNA] (PMID 21329777)
- [S-(1,2-dichlorovinyl)cysteine affects the susceptibility to Lipopolysaccharides] which results in increased expression of CLIC6 mRNA (PMID 35811015)
- [S-(1,2-dichlorovinyl)cysteine co-treated with Lipopolysaccharides] results in decreased expression of CLMP mRNA (PMID 35811015)
- [NAT10 protein affects the susceptibility to Lipopolysaccharides] which affects the expression of CLUH mRNA (PMID 35877022)
- [Lipopolysaccharides co-treated with Resveratrol] results in increased expression of CLYBL mRNA (PMID 26667767)
- [Lipopolysaccharides co-treated with Resveratrol] results in increased expression of CMBL mRNA (PMID 26667767)
- [S-(1,2-dichlorovinyl)cysteine affects the susceptibility to Lipopolysaccharides] which results in increased expression of CMKLR1 mRNA (PMID 35811015)
- [S-(1,2-dichlorovinyl)cysteine co-treated with Lipopolysaccharides] results in decreased expression of CMKLR1 mRNA (PMID 35811015)
- 2-chloro-5-nitrobenzanilide inhibits the reaction [Cannabidiol inhibits the reaction [Lipopolysaccharides results in increased expression of CMPK2 protein]] (PMID 34269108)
- Cannabidiol inhibits the reaction [Lipopolysaccharides promotes the reaction [PPARG protein binds to CMPK2 promoter]] (PMID 34269108)
- Cannabidiol inhibits the reaction [Lipopolysaccharides promotes the reaction [PPARG protein results in increased expression of CMPK2 mRNA]] (PMID 34269108)
- Cannabidiol inhibits the reaction [Lipopolysaccharides results in increased expression of CMPK2 protein] (PMID 34269108)
- Lipopolysaccharides promotes the reaction [PPARG protein binds to CMPK2 promoter] (PMID 34269108)
- [S-(1,2-dichlorovinyl)cysteine co-treated with Lipopolysaccharides] results in increased expression of CMPK2 mRNA (PMID 35811015)
- S-(1,2-dichlorovinyl)cysteine inhibits the reaction [Lipopolysaccharides results in increased expression of CMPK2 mRNA] (PMID 35811015)
- [S-(1,2-dichlorovinyl)cysteine affects the susceptibility to Lipopolysaccharides] which results in increased expression of CMTM1 mRNA (PMID 35811015)
- [S-(1,2-dichlorovinyl)cysteine co-treated with Lipopolysaccharides] results in decreased expression of CMTM1 mRNA (PMID 35811015)
- [S-(1,2-dichlorovinyl)cysteine co-treated with Lipopolysaccharides] results in increased expression of CNGA4 mRNA (PMID 35811015)
- [S-(1,2-dichlorovinyl)cysteine co-treated with Lipopolysaccharides] results in decreased expression of CNIH3 mRNA (PMID 35811015)
- [S-(1,2-dichlorovinyl)cysteine co-treated with Lipopolysaccharides] results in decreased expression of CNIH3-AS2 mRNA (PMID 35811015)
- S-(1,2-dichlorovinyl)cysteine inhibits the reaction [Lipopolysaccharides results in increased expression of CNKSR3 mRNA] (PMID 35811015)
- [NAT10 protein affects the susceptibility to Lipopolysaccharides] which affects the expression of CNN3 mRNA (PMID 35877022)
- [S-(1,2-dichlorovinyl)cysteine affects the susceptibility to Lipopolysaccharides] which results in increased expression of CNNM1 mRNA (PMID 35811015)
- [S-(1,2-dichlorovinyl)cysteine co-treated with Lipopolysaccharides] results in increased expression of CNNM1 mRNA (PMID 35811015)
- [S-(1,2-dichlorovinyl)cysteine affects the susceptibility to Lipopolysaccharides] which results in increased expression of CNR1 mRNA (PMID 35811015)
- [S-(1,2-dichlorovinyl)cysteine co-treated with Lipopolysaccharides] results in decreased expression of CNTN5 mRNA (PMID 35811015)
- [S-(1,2-dichlorovinyl)cysteine affects the susceptibility to Lipopolysaccharides] which results in increased expression of CNTNAP3B mRNA (PMID 35811015)
- [S-(1,2-dichlorovinyl)cysteine co-treated with Lipopolysaccharides] results in decreased expression of CNTNAP3B mRNA (PMID 35811015)
- [S-(1,2-dichlorovinyl)cysteine co-treated with Lipopolysaccharides] results in increased expression of CNTNAP4 mRNA (PMID 35811015)
- [S-(1,2-dichlorovinyl)cysteine affects the susceptibility to Lipopolysaccharides] which results in increased expression of COL10A1 mRNA (PMID 35811015)
- [S-(1,2-dichlorovinyl)cysteine co-treated with Lipopolysaccharides] results in decreased expression of COL10A1 mRNA (PMID 35811015)
- [Lipopolysaccharides co-treated with Resveratrol] results in decreased expression of COL12A1 mRNA (PMID 26667767)
- [S-(1,2-dichlorovinyl)cysteine affects the susceptibility to Lipopolysaccharides] which results in increased expression of COL13A1 mRNA (PMID 35811015)
- [S-(1,2-dichlorovinyl)cysteine co-treated with Lipopolysaccharides] results in decreased expression of COL13A1 mRNA (PMID 35811015)
- [S-(1,2-dichlorovinyl)cysteine affects the susceptibility to Lipopolysaccharides] which results in increased expression of COL15A1 mRNA (PMID 35811015)
- atractylodin inhibits the reaction [Lipopolysaccharides results in increased expression of COL1A2 mRNA] (PMID 34152691)
- atractylodin promotes the reaction [pyrrolidine dithiocarbamic acid inhibits the reaction [Lipopolysaccharides results in increased expression of COL1A2 mRNA]] (PMID 34152691)
- pyrrolidine dithiocarbamic acid inhibits the reaction [Lipopolysaccharides results in increased expression of COL1A2 mRNA] (PMID 34152691)
- pyrrolidine dithiocarbamic acid promotes the reaction [atractylodin inhibits the reaction [Lipopolysaccharides results in increased expression of COL1A2 mRNA]] (PMID 34152691)
- [S-(1,2-dichlorovinyl)cysteine co-treated with Lipopolysaccharides] results in increased expression of COL1A2 mRNA (PMID 35811015)
- S-(1,2-dichlorovinyl)cysteine inhibits the reaction [Lipopolysaccharides results in decreased expression of COL21A1 mRNA] (PMID 35811015)
- [S-(1,2-dichlorovinyl)cysteine affects the susceptibility to Lipopolysaccharides] which results in increased expression of COL25A1 mRNA (PMID 35811015)
- ITCH protein inhibits the reaction [Lipopolysaccharides results in decreased expression of COL2A1 protein] (PMID 35385713)
- JAG1 protein inhibits the reaction [ITCH protein inhibits the reaction [Lipopolysaccharides results in decreased expression of COL2A1 protein]] (PMID 35385713)
- [S-(1,2-dichlorovinyl)cysteine co-treated with Lipopolysaccharides] results in increased expression of COL2A1 mRNA (PMID 35811015)
- [S-(1,2-dichlorovinyl)cysteine affects the susceptibility to Lipopolysaccharides] which results in increased expression of COL4A1 mRNA (PMID 35811015)
- [S-(1,2-dichlorovinyl)cysteine affects the susceptibility to Lipopolysaccharides] which results in increased expression of COL4A2 mRNA (PMID 35811015)
- S-(1,2-dichlorovinyl)cysteine inhibits the reaction [Lipopolysaccharides results in increased expression of COL5A3 mRNA] (PMID 35811015)
- [S-(1,2-dichlorovinyl)cysteine affects the susceptibility to Lipopolysaccharides] which results in increased expression of COL6A5 mRNA (PMID 35811015)
- [S-(1,2-dichlorovinyl)cysteine affects the susceptibility to Lipopolysaccharides] which results in increased expression of COL8A1 mRNA (PMID 35811015)
- [S-(1,2-dichlorovinyl)cysteine co-treated with Lipopolysaccharides] results in increased expression of COL9A1 mRNA (PMID 35811015)
- S-(1,2-dichlorovinyl)cysteine inhibits the reaction [Lipopolysaccharides results in increased expression of COLCA1 mRNA] (PMID 35811015)
- [S-(1,2-dichlorovinyl)cysteine affects the susceptibility to Lipopolysaccharides] which results in increased expression of COMMD3-BMI1 mRNA (PMID 35811015)
- [S-(1,2-dichlorovinyl)cysteine co-treated with Lipopolysaccharides] results in increased expression of COMMD3-BMI1 mRNA (PMID 35811015)
- [S-(1,2-dichlorovinyl)cysteine affects the susceptibility to Lipopolysaccharides] which results in increased expression of CORO2A mRNA (PMID 35811015)
- [S-(1,2-dichlorovinyl)cysteine co-treated with Lipopolysaccharides] results in decreased expression of CORO2A mRNA (PMID 35811015)
- [S-(1,2-dichlorovinyl)cysteine co-treated with Lipopolysaccharides] results in decreased expression of CORO2B mRNA (PMID 35811015)
- [NAT10 protein affects the susceptibility to Lipopolysaccharides] which affects the expression of COX1 mRNA (PMID 35877022)
- [Acetaminophen co-treated with Lipopolysaccharides] results in decreased expression of COX16 mRNA (PMID 31059760)
- [Acetaminophen co-treated with Lipopolysaccharides] results in decreased expression of COX4I1 mRNA (PMID 31059760)
- [NAT10 protein affects the susceptibility to Lipopolysaccharides] which affects the expression of COX6A1 mRNA (PMID 35877022)
- [S-(1,2-dichlorovinyl)cysteine affects the susceptibility to Lipopolysaccharides] which results in increased expression of COX6B2 mRNA (PMID 35811015)
- [Acetaminophen co-treated with Lipopolysaccharides] results in decreased expression of COX6C mRNA (PMID 31059760)
- [NAT10 protein affects the susceptibility to Lipopolysaccharides] which affects the expression of COX6C mRNA (PMID 35877022)
- [Acetaminophen co-treated with Lipopolysaccharides] results in decreased expression of COX7A1 mRNA (PMID 31059760)
- [Acetaminophen co-treated with Lipopolysaccharides] results in decreased expression of COX7A2 mRNA (PMID 31059760)
- [Acetaminophen co-treated with Lipopolysaccharides] results in decreased expression of COX7A2L mRNA (PMID 31059760)
- [Acetaminophen co-treated with Lipopolysaccharides] results in decreased expression of COX7B mRNA (PMID 31059760)
- [Acetaminophen co-treated with Lipopolysaccharides] results in decreased expression of COX7C mRNA (PMID 31059760)
- [Acetaminophen co-treated with Lipopolysaccharides] results in decreased expression of COXFA4 mRNA (PMID 31059760)
- [S-(1,2-dichlorovinyl)cysteine affects the susceptibility to Lipopolysaccharides] which results in increased expression of COXFA4L3 mRNA (PMID 35811015)
- [S-(1,2-dichlorovinyl)cysteine co-treated with Lipopolysaccharides] results in increased expression of COXFA4L3 mRNA (PMID 35811015)
- [S-(1,2-dichlorovinyl)cysteine affects the susceptibility to Lipopolysaccharides] which results in increased expression of CPA4 mRNA (PMID 35811015)
- [S-(1,2-dichlorovinyl)cysteine co-treated with Lipopolysaccharides] results in increased expression of CPB1 mRNA (PMID 35811015)
- [S-(1,2-dichlorovinyl)cysteine affects the susceptibility to Lipopolysaccharides] which results in increased expression of CPB2 mRNA (PMID 35811015)
- [S-(1,2-dichlorovinyl)cysteine co-treated with Lipopolysaccharides] results in decreased expression of CPED1 mRNA (PMID 35811015)
- [NAT10 protein affects the susceptibility to Lipopolysaccharides] which affects the expression of CPLX2 mRNA (PMID 35877022)
- [S-(1,2-dichlorovinyl)cysteine affects the susceptibility to Lipopolysaccharides] which results in increased expression of CPLX4 mRNA (PMID 35811015)
- [S-(1,2-dichlorovinyl)cysteine co-treated with Lipopolysaccharides] results in increased expression of CPLX4 mRNA (PMID 35811015)
- [S-(1,2-dichlorovinyl)cysteine co-treated with Lipopolysaccharides] results in decreased expression of CPNE2 mRNA (PMID 35811015)
- [S-(1,2-dichlorovinyl)cysteine co-treated with Lipopolysaccharides] results in increased expression of CPNE9 mRNA (PMID 35811015)
- [S-(1,2-dichlorovinyl)cysteine co-treated with Lipopolysaccharides] results in increased expression of CPO mRNA (PMID 35811015)
- [S-(1,2-dichlorovinyl)cysteine co-treated with Lipopolysaccharides] results in decreased expression of CPPED1 mRNA (PMID 35811015)
- S-(1,2-dichlorovinyl)cysteine inhibits the reaction [Lipopolysaccharides results in increased expression of CPXM1 mRNA] (PMID 35811015)
- S-(1,2-dichlorovinyl)cysteine inhibits the reaction [Lipopolysaccharides results in increased expression of CR1L mRNA] (PMID 35811015)
- [S-(1,2-dichlorovinyl)cysteine co-treated with Lipopolysaccharides] results in decreased expression of CRABP2 mRNA (PMID 35811015)
- [S-(1,2-dichlorovinyl)cysteine affects the susceptibility to Lipopolysaccharides] which results in increased expression of CRACD mRNA (PMID 35811015)
- [S-(1,2-dichlorovinyl)cysteine affects the susceptibility to Lipopolysaccharides] which results in increased expression of CRACDL mRNA (PMID 35811015)
- [S-(1,2-dichlorovinyl)cysteine co-treated with Lipopolysaccharides] results in decreased expression of CRACDL mRNA (PMID 35811015)
- S-(1,2-dichlorovinyl)cysteine inhibits the reaction [Lipopolysaccharides results in decreased expression of CRB1 mRNA] (PMID 35811015)
- cordycepin inhibits the reaction [Lipopolysaccharides results in increased phosphorylation of CREB1 protein] (PMID 30269738)
- N-(2-(4-bromocinnamylamino)ethyl)-5-isoquinolinesulfonamide inhibits the reaction [Lipopolysaccharides results in increased phosphorylation of CREB1 protein] (PMID 30269738)
- Oxycodone inhibits the reaction [Lipopolysaccharides results in decreased phosphorylation of CREB1 protein] (PMID 39358233)
- [S-(1,2-dichlorovinyl)cysteine affects the susceptibility to Lipopolysaccharides] which results in increased expression of CREB5 mRNA (PMID 35811015)
- Amino Acids, Peptides, and Proteins inhibits the reaction [Lipopolysaccharides promotes the reaction [RELA protein binds to CREBBP protein]] (PMID 22003094)
- Lipopolysaccharides promotes the reaction [RELA protein binds to CREBBP protein] (PMID 22003094)
- [S-(1,2-dichlorovinyl)cysteine co-treated with Lipopolysaccharides] results in decreased expression of CREG2 mRNA (PMID 35811015)
- [S-(1,2-dichlorovinyl)cysteine affects the susceptibility to Lipopolysaccharides] which results in increased expression of CRHR2 mRNA (PMID 35811015)
- [Lipopolysaccharides co-treated with Resveratrol] results in decreased expression of CRIM1 mRNA (PMID 26667767)
- [S-(1,2-dichlorovinyl)cysteine affects the susceptibility to Lipopolysaccharides] which results in increased expression of CRIM1 mRNA (PMID 35811015)
- [S-(1,2-dichlorovinyl)cysteine co-treated with Lipopolysaccharides] results in increased expression of CRIM1 mRNA (PMID 35811015)
- [S-(1,2-dichlorovinyl)cysteine affects the susceptibility to Lipopolysaccharides] which results in increased expression of CRIM1-DT mRNA (PMID 35811015)
- [S-(1,2-dichlorovinyl)cysteine co-treated with Lipopolysaccharides] results in increased expression of CRIM1-DT mRNA (PMID 35811015)
- [S-(1,2-dichlorovinyl)cysteine affects the susceptibility to Lipopolysaccharides] which results in increased expression of CROT mRNA (PMID 35811015)
- Atorvastatin inhibits the reaction [Lipopolysaccharides results in increased expression of CRP mRNA] (PMID 21584495)
- Atorvastatin inhibits the reaction [Lipopolysaccharides results in increased expression of CRP protein] (PMID 21584495)
- Simvastatin inhibits the reaction [Lipopolysaccharides results in increased expression of CRP protein] (PMID 15824212)
- S-(1,2-dichlorovinyl)cysteine inhibits the reaction [Lipopolysaccharides results in decreased expression of CRTC3-AS1 mRNA] (PMID 35811015)
- [usnic acid co-treated with Lipopolysaccharides] results in decreased expression of CRYAB mRNA (PMID 22777745)
- [S-(1,2-dichlorovinyl)cysteine co-treated with Lipopolysaccharides] results in decreased expression of CRYBG1 mRNA (PMID 35811015)
- [S-(1,2-dichlorovinyl)cysteine affects the susceptibility to Lipopolysaccharides] which results in increased expression of CSAG3 mRNA (PMID 35811015)
- Benzene promotes the reaction [[Lipopolysaccharides co-treated with CSF1 protein] results in increased chemical synthesis of Nitric Oxide] (PMID 8193360)
- Benzene promotes the reaction [[[Lipopolysaccharides co-treated with IFNG protein] co-treated with CSF1 protein] results in increased chemical synthesis of Nitric Oxide] (PMID 8193360)
- [cobaltiprotoporphyrin results in increased activity of HMOX1 protein] promotes the reaction [[Lipopolysaccharides co-treated with CSF1 protein] results in increased expression of IL10 protein] (PMID 20580464)
- [CSF1 protein co-treated with CSF2 protein] promotes the reaction [Lipopolysaccharides results in increased chemical synthesis of Nitric Oxide] (PMID 8193360)
- CSF1 protein promotes the reaction [Lipopolysaccharides results in increased chemical synthesis of Nitric Oxide] (PMID 8193360)
- Enzyme Inhibitors inhibits the reaction [CSF1 protein promotes the reaction [Lipopolysaccharides results in increased chemical synthesis of Nitric Oxide]] (PMID 8193360)
- Enzyme Inhibitors inhibits the reaction [Lipopolysaccharides results in decreased susceptibility to CSF1 protein] (PMID 8193360)
- [Lipopolysaccharides co-treated with CSF1 protein] results in increased chemical synthesis of Nitric Oxide (PMID 8193360)
- [Lipopolysaccharides co-treated with CSF1 protein] results in increased expression of CTSK protein (PMID 21127049)
- [Lipopolysaccharides co-treated with CSF1 protein] results in increased expression of IL10 protein (PMID 20580464)
- [Lipopolysaccharides co-treated with CSF1 protein] results in increased expression of OSCAR protein (PMID 21127049)
- [S-(1,2-dichlorovinyl)cysteine affects the susceptibility to Lipopolysaccharides] which results in increased expression of CSF1 mRNA (PMID 35811015)
- Benzene promotes the reaction [[CSF1R protein co-treated with Lipopolysaccharides] results in increased abundance of Nitric Oxide] (PMID 7884313)
- [CSF1R protein co-treated with Lipopolysaccharides] results in increased abundance of Nitric Oxide (PMID 7884313)
- hydroquinone promotes the reaction [[CSF1R protein co-treated with Lipopolysaccharides] results in increased abundance of Nitric Oxide] (PMID 7884313)
- hydroxyhydroquinone promotes the reaction [[CSF1R protein co-treated with Lipopolysaccharides] results in increased abundance of Nitric Oxide] (PMID 7884313)
- quinone promotes the reaction [[CSF1R protein co-treated with Lipopolysaccharides] results in increased abundance of Nitric Oxide] (PMID 7884313)
- 15-deoxy-delta(12,14)-prostaglandin J2 inhibits the reaction [Lipopolysaccharides results in increased expression of CSF2 mRNA] (PMID 12604364)
- 2,2',4,4'-tetrabromodiphenyl ether inhibits the reaction [Lipopolysaccharides results in increased secretion of CSF2 protein] (PMID 19211157)
- coagulin-L inhibits the reaction [Lipopolysaccharides results in increased expression of CSF2 protein] (PMID 27568862)
- CSF2 protein affects the reaction [Lipopolysaccharides results in increased phosphorylation of STAT5A protein] (PMID 25725100)
- CSF2 protein affects the reaction [Lipopolysaccharides results in increased phosphorylation of STAT5B protein] (PMID 25725100)
- CSF2 protein promotes the reaction [Lipopolysaccharides results in increased secretion of CXCL8 protein] (PMID 12176910)
- Dexamethasone inhibits the reaction [Lipopolysaccharides results in increased expression of CSF2 protein] (PMID 27568862)
- dimethylacetamide inhibits the reaction [Lipopolysaccharides results in increased secretion of CSF2 protein] (PMID 27782292)
- (+)-JQ1 compound inhibits the reaction [Lipopolysaccharides results in increased expression of CSF2 mRNA] (PMID 25725100)
- [Lipopolysaccharides co-treated with Tetradecanoylphorbol Acetate] results in increased expression of CSF2 protein (PMID 17051331)
- Lipopolysaccharides promotes the reaction [[CSF2 protein co-treated with IL4 protein] results in increased expression of TFRC protein] (PMID 18390722)
- phenethyl isothiocyanate inhibits the reaction [Lipopolysaccharides results in increased expression of CSF2 mRNA] (PMID 23724058)
- Plant Extracts affects the reaction [Lipopolysaccharides affects the expression of CSF2 mRNA] (PMID 28070326)
- Resveratrol inhibits the reaction [Lipopolysaccharides results in increased expression of CSF2 protein] (PMID 24707119)
- [S-(1,2-dichlorovinyl)cysteine co-treated with Lipopolysaccharides] results in increased expression of CSF2 mRNA (PMID 35811015)
- S-(1,2-dichlorovinyl)cysteine inhibits the reaction [Lipopolysaccharides results in increased expression of CSF2 mRNA] (PMID 35811015)
- Silymarin inhibits the reaction [Lipopolysaccharides results in increased expression of CSF2 protein] (PMID 24707119)
- Spironolactone inhibits the reaction [[Tetradecanoylphorbol Acetate co-treated with Lipopolysaccharides] results in increased expression of CSF2 protein] (PMID 17051331)
- Sulfasalazine inhibits the reaction [[Tetradecanoylphorbol Acetate co-treated with Lipopolysaccharides] results in increased expression of CSF2 protein] (PMID 17051331)
- Triclosan inhibits the reaction [Lipopolysaccharides results in increased expression of CSF2 mRNA] (PMID 20507366)
- [usnic acid co-treated with Lipopolysaccharides] results in decreased expression of CSF2 mRNA (PMID 22777745)
- (+)-JQ1 compound inhibits the reaction [Lipopolysaccharides promotes the reaction [STAT5A protein binds to CSF2RA promoter]] (PMID 25725100)
- (+)-JQ1 compound inhibits the reaction [Lipopolysaccharides promotes the reaction [STAT5B protein binds to CSF2RA promoter]] (PMID 25725100)
- (+)-JQ1 compound inhibits the reaction [Lipopolysaccharides results in increased expression of CSF2RA mRNA] (PMID 25725100)
- (+)-JQ1 compound inhibits the reaction [Lipopolysaccharides results in increased expression of CSF2RA protein] (PMID 25725100)
- Lipopolysaccharides promotes the reaction [STAT5A protein binds to CSF2RA promoter] (PMID 25725100)
- Lipopolysaccharides promotes the reaction [STAT5B protein binds to CSF2RA promoter] (PMID 25725100)
- 2'-hydroxyflavanone inhibits the reaction [Lipopolysaccharides results in increased secretion of CSF3 protein] (PMID 32800949)
- hesperetin inhibits the reaction [Lipopolysaccharides results in increased expression of CSF3 protein] (PMID 24707119)
- [Lipopolysaccharides co-treated with Tetradecanoylphorbol Acetate] results in increased expression of CSF3 mRNA (PMID 9122163)
- [nickel chloride co-treated with Lipopolysaccharides] results in increased secretion of CSF3 protein (PMID 18437699)
